A KEGG ortholog group

The ortholog described above: O-antigen biosynthesis alpha-1,3-mannosyltransferase
KEGG ortholog K25196
Symbol: rfbZ, wbaZ
EC: 2.4.1.379
